EC 1.21.3.1: isopenicillin-N synthase

Reaction catalysed:
- N-[(5S)-5-amino-5-carboxypentanoyl]-L-cysteinyl-D-valine + O2 = isopenicillin N + 2 H2O
Comments:
- Forms part of the penicillin biosynthesis pathway.
Class: Oxidoreductases (EC 1.-.-.-) > Catalyzing the reaction X-H + Y-H = 'X-Y' (EC 1.21.-.-) > With oxygen as acceptor (EC 1.21.3.-)
Rhea reactions: N-[(5S)-5-amino-5-carboxypentanoyl]-L-cysteinyl-D-valine + O2 = isopenicillin N + 2 H2O (RHEA:22428)
Cofactors recorded on its proteins: Fe cation (8), L-ascorbate (8), Fe(2+) (4)
Pathways recorded on its proteins:
- Antibiotic biosynthesis; penicillin G biosynthesis; penicillin G from L-alpha-aminoadipate and L-cysteine and L-valine (12)

Swiss-Prot proteins (12 in 12 organisms):
- Amycolatopsis lactamdurans (Nocardia lactamdurans): pcbC (P27744)
- Aspergillus nidulans (strain FGSC A4 / ATCC 38163 / CBS 112.46 / NRRL 194 / M139) (Emericella nidulans): ipnA (P05326)
- Flavobacterium sp. (strain SC 12,154): pcbC (P16020)
- Hapsidospora chrysogena (Acremonium chrysogenum): PCBC (P05189)
- Lysobacter lactamgenus: pcbC (Q48739)
- Penicillium chrysogenum (Penicillium notatum): ipnA (P08703)
- Penicillium rubens (strain ATCC 28089 / DSM 1075 / NRRL 1951 / Wisconsin 54-1255) (Penicillium chrysogenum): ipnA (B6HLU0)
- Streptantibioticus cattleyicolor (Streptomyces cattleya): pcbC (Q53932)
- Streptomyces clavuligerus: pcbC (P10621)
- Streptomyces griseus: pcbC (Q54243)
- Streptomyces jumonjinensis: pcbC (P18286)
- Streptomyces microflavus (Streptomyces lipmanii): pcbC (P12438)
